# hsa-miR-181b-5p
Organism: Homo sapiens
Identifier: MIMAT0000257

Regulation collected from pathway and interaction resources:
- STAT3 (Signal transducer and activator of transcription 3) induces transcription of hsa-miR-181b-5p [TransmiR; PMID 20797623, 27189061]
- EMX2 (Homeobox protein EMX2) induces transcription of hsa-miR-181b-5p [TransmiR; PMID 25635127]
- ESR1 (Estrogen receptor) represses transcription of hsa-miR-181b-5p [TransmiR; PMID 19826037]
- ETS1 (Protein C-ets-1) represses transcription of hsa-miR-181b-5p [TransmiR; PMID 24080728]
- EZH2 (Histone-lysine N-methyltransferase EZH2) represses transcription of hsa-miR-181b-5p [TransmiR; PMID 28184935]
- MYCN (N-myc proto-oncogene protein) induces transcription of hsa-miR-181b-5p [TransmiR; PMID 27167114]
- SMAD3 (SMAD family member 3) induces transcription of hsa-miR-181b-5p [TransmiR; PMID 25410655]
- SMAD4 (SMAD family member 4) induces transcription of hsa-miR-181b-5p [TransmiR; PMID 25410655]
- TCF4 (Transcription factor 4) induces transcription of hsa-miR-181b-5p [TransmiR; PMID 21711587]
- TCF7L2 (Transcription factor 7-like 2) induces transcription of hsa-miR-181b-5p [TransmiR; PMID 21711587]
- TGFB1 (Transforming growth factor beta-1 proprotein) induces transcription of hsa-miR-181b-5p [TransmiR; PMID 20023698]
- TNF (Tumor necrosis factor) represses transcription of hsa-miR-181b-5p [TransmiR; PMID 24954507]
- TP63 (Tumor protein 63) represses transcription of hsa-miR-181b-5p [TransmiR; PMID 22228303]
- TWIST1 (Twist-related protein 1) induces transcription of hsa-miR-181b-5p [TransmiR; PMID 21352471]